Reaction: H(+) (MNXM1) + Mycinamicin VIII (MNXM62693) + O2 (MNXM735438) + NADPH (MNXM738702) = NADP(+) (MNXM5) + Mycinamicin VII (MNXM62692) + H2O (WATER)
Mass and charge balanced.
Compounds:
- H(+) (MNXM1; mnx:PROTON), H, charge 1, SMILES [H+]
- Mycinamicin VIII (MNXM62693; chebi:80020), C29H47NO6, charge 0, SMILES CC[C@H]1OC(=O)/C=C/[C@H](C)[C@@H](O[C@@H]2O[C@H](C)C[C@H](N(C)C)[C@H]2O)[C@@H](C)C[C@@H](C)C(=O)/C=C/C=C/[C@@H]1C
- O2 (MNXM735438; chebi:15379), O2, charge 0, SMILES O=O
- NADPH (MNXM738702; chebi:57783), C21H26N7O17P3, charge -4, SMILES NC(=O)C1=CN([C@@H]2O[C@H](COP(=O)([O-])OP(=O)([O-])OC[C@H]3O[C@@H](N4C=NC5=C4N=CN=C5N)[C@H](OP(=O)([O-])[O-])[C@@H]3O)[C@@H](O)[C@H]2O)C=CC1
- NADP(+) (MNXM5; chebi:58349), C21H25N7O17P3, charge -3, SMILES NC(=O)C1=CC=C[N+]([C@@H]2O[C@H](COP(=O)([O-])OP(=O)([O-])OC[C@H]3O[C@@H](N4C=NC5=C4N=CN=C5N)[C@H](OP(=O)([O-])[O-])[C@@H]3O)[C@@H](O)[C@H]2O)=C1
- Mycinamicin VII (MNXM62692; chebi:80019), C29H47NO7, charge 0, SMILES CC[C@H]1OC(=O)/C=C/[C@H](C)[C@@H](O[C@@H]2O[C@H](C)C[C@H](N(C)C)[C@H]2O)[C@@H](C)C[C@@H](C)C(=O)/C=C/C=C/[C@@H]1CO
- H2O (WATER; mnx:WATER), H2O, charge 0, SMILES [H]O[H]

The same reaction in each source database:
- KEGG: Mycinamicin VIII + NADPH + Oxygen + H+ <=> Mycinamicin VII + NADP+ + H2O
- MetaCyc: mycinamicin VIII + dioxygen + NADPH + H+ => mycinamicin VII + H2O + NADP+
- ModelSEED: NADPH + O2 + H+ + Mycinamicin VIII = H2O + NADP + Mycinamicin VII

Names: mycinamicin-VIII,NADPH:oxygen oxidoreductase (21-hydroxylating)
EC numbers: 1.14.13; 1.14.13.-
Source identifiers: KEGG R10875, MetaCyc RXN-15053, ModelSEED rxn42120
MetaNetX MNXR114187
